Inhibition, Mitochondrial complex III leads to Decreased, mitochondrial oxidative phosphorylation
Key event relationship 1781, AOP-Wiki
Upstream event: Inhibition, Mitochondrial complex III
Downstream event: Decreased, mitochondrial oxidative phosphorylation

Part of:
- Mitochondrial complex inhibition leading to liver injury (AOP 273)

Description:
The initiation event is the reversibly or irreversibly interaction to any of the subunits in the mitochondrial complex I, III or IV.
Inhibition of complex I, III or IV leads to a reduction in proton gradient and therefore impair or completely prevent the production of mitochondrial membrane dependent ATP production.
Threshold relationship = The cell can cope with inhibition of the various mitochondrial complexes and the following decreased OXPHOS depending on the number of mitochondria affected. The more mitochondria within a cell are perturbed, the lower the concentration of available ATP will become. The cell can influence the threshold at which these low ATP levels will become lethal, for example by upregulating the number of available mitochondria (biogenesis).

Biological plausibility:
It is broadly accepted that complex inhibition leads to decreased mitochondrial oxidative phosphorylation.
Deficiencies in complex I in patient leads to decreased activity of the complex